manganese oxidation I

Source: MetaCyc pathway diagram

Identifier: PWY-6591

Processes:
1. 2 Mn2+ + hydrogen peroxide + 2 H+ => 2 H2O + 2 Mn+3
   catalysed by: MnPL2; MnPL1
2. 6 H2O + O2 + 4 Mn+3 => 4 MnIVO2 + H+
   catalysed by: McoA
